MNXR156033: D-xylonate dehydratase

Reaction: 2-dehydro-3-deoxy-D-arabinonate + H2O = D-xylonate
Not balanced or not checked.

The same reaction in each source database:
- BiGG DXYLTD (D-xylonate dehydratase): H2O H2O + 2-dehydro-3-deoxy-D-arabinonate = D-Xylonate
